A mathematical model

Component membrane
  values: V = -67.7971 millivolt, R = 8314.47 joule per kilomole kelvin, T = 310 kelvin, F = 96485.3 coulomb per mole, C = 6e-05 microF
  RTONF = R * T / F
  d(V)/dtime = (-(i_f + i_K + i_K1 + i_Na_b + i_Ca_b + i_p + i_NaCa + i_Na + i_si)) / C
Component hyperpolarising_activated_current
  values: g_f_Na = 0.06 microS, g_f_K = 0.06 microS, Km_f = 45 millimolar
  E_Na = RTONF * ln(Nao / Nai)
  E_K = RTONF * ln(Kc / Ki)
  i_fNa = y^2 * Kc / (Kc + Km_f) * g_f_Na * (V - E_Na)
  i_fK = y^2 * Kc / (Kc + Km_f) * g_f_K * (V - E_K)
  i_f = i_fNa + i_fK
Component hyperpolarising_activated_current_y_gate
  values: y = 0.0743464, speed_y = 2
  alpha_y = 0.014 * exp((-V) / 16)
  beta_y = 9.75 * exp(V / 19)
  d(y)/dtime = speed_y * (alpha_y * (1 - y) - beta_y * y)
Component time_dependent_potassium_current
  values: i_K_max = 0.8 nanoA
  I_K = i_K_max * (Ki - Kc * exp((-V) / RTONF)) / 140
  i_K = x * I_K
Component time_dependent_potassium_current_x_gate
  values: x = 0.129303
  alpha_x = 2.1 * exp(V / 28)
  beta_x = 0.96 * exp((-V) / 24)
  d(x)/dtime = alpha_x * (1 - x) - beta_x * x
Component time_independent_potassium_current
  values: g_K1 = 0.0075 microS, Km_K1 = 10 millimolar
  i_K1 = g_K1 * Kc / (Kc + Km_K1) * (V - E_K) / (1 + exp((V + 10 - E_K) * 2 / RTONF))
Component sodium_background_current
  values: g_Nab = 0.0007 microS
  i_Na_b = g_Nab * (V - E_Na)
Component calcium_background_current
  values: g_Cab = 0.0001 microS
  E_Ca = 0.5 * RTONF * ln(Cao / Cai)
  i_Ca_b = g_Cab * (V - E_Ca)
Component sodium_potassium_pump
  values: I_p = 0.45 nanoA, K_mK = 1 millimolar, K_mNa = 40 millimolar
  i_p = I_p * Kc / (K_mK + Kc) * Nai / (K_mNa + Nai)
Component Na_Ca_exchanger
  values: n_NaCa = 3, K_NaCa = 2e-05 nanoA, d_NaCa = 0.0001, gamma = 0.5
  i_NaCa = K_NaCa * (exp(gamma * (n_NaCa - 2) * V / RTONF) * Nai^n_NaCa * Cao - exp((gamma - 1) * (n_NaCa - 2) * V / RTONF) * Nao^n_NaCa * Cai) / ((1 + d_NaCa * (Cai * Nao^n_NaCa + Cao * Nai^n_NaCa)) * (1 + Cai / 0.0069))
Component fast_sodium_current
  values: g_Na = 0.0125 microS
  E_mh = RTONF * ln((Nao + 0.12 * Kc) / (Nai + 0.12 * Ki))
  i_Na = g_Na * m^3 * h * (V - E_mh)
Component fast_sodium_current_m_gate
  values: m = 0.0426976, delta_m = 1e-05 millivolt
  E0_m = V + 41
  alpha_m = {2000 if abs(E0_m) < delta_m; otherwise 200 * E0_m / (1 - exp((-0.1) * E0_m))}
  beta_m = 8000 * exp((-0.056) * (V + 66))
  d(m)/dtime = alpha_m * (1 - m) - beta_m * m
Component fast_sodium_current_h_gate
  values: h = 0.138105
  alpha_h = 20 * exp((-0.125) * (V + 75))
  beta_h = 2000 / (320 * exp((-0.1) * (V + 75)) + 1)
  d(h)/dtime = alpha_h * (1 - h) - beta_h * h
Component second_inward_current
  values: P_si = 0.12 nanoA per millimolar
  i_siCa = 4 * P_si * (V - 50) / (RTONF * (1 - exp((-1) * (V - 50) * 2 / RTONF))) * (Cai * exp(100 / RTONF) - Cao * exp((-2) * (V - 50) / RTONF)) * d * f * f2
  i_siK = 0.01 * P_si * (V - 50) / (RTONF * (1 - exp((-1) * (V - 50) / RTONF))) * (Ki * exp(50 / RTONF) - Kc * exp((-1) * (V - 50) / RTONF)) * d * f * f2
  i_siNa = 0.01 * P_si * (V - 50) / (RTONF * (1 - exp((-1) * (V - 50) / RTONF))) * (Nai * exp(50 / RTONF) - Nao * exp((-1) * (V - 50) / RTONF)) * d * f * f2
  i_si = i_siCa + i_siK + i_siNa
Component second_inward_current_d_gate
  values: d = 1.26333e-05, delta_d = 0.0001 millivolt
  E0_d = V + 24 - 5
  alpha_d = {120 if abs(E0_d) < delta_d; otherwise 30 * E0_d / (1 - exp((-1) * E0_d / 4))}
  beta_d = {120 if abs(E0_d) < delta_d; otherwise 12 * E0_d / (exp(E0_d / 10) - 1)}
  d(d)/dtime = alpha_d * (1 - d) - beta_d * d
Component second_inward_current_f_gate
  values: f = 0.999507, delta_f = 0.0001 millivolt
  E0_f = V + 34
  alpha_f = {25 if abs(E0_f) < delta_f; otherwise 6.25 * E0_f / (exp(E0_f / 4) - 1)}
  beta_f = 50 / (1 + exp((-1) * (V + 34) / 4))
  d(f)/dtime = alpha_f * (1 - f) - beta_f * f
Component second_inward_current_f2_gate
  values: f2 = 0.485471, alpha_f2 = 10 per second, K_mf2 = 0.0005 millimolar
  beta_f2 = Cai * alpha_f2 / K_mf2
  d(f2)/dtime = alpha_f2 - f2 * (alpha_f2 + beta_f2)
Component extracellular_sodium_concentration
  values: Nao = 140 millimolar
Component intracellular_sodium_concentration
  values: Nai = 7.51007 millimolar, radius = 0.008 millimetre, length = 0.11 millimetre, V_e_ratio = 0.1
  V_Cell = 3.14159 * radius^2 * length
  Vi = V_Cell * (1 - V_e_ratio)
  d(Nai)/dtime = (-1) * (i_Na + i_Na_b + i_fNa + i_siNa + i_p * 3 + i_NaCa * n_NaCa / (n_NaCa - 2)) / (1 * Vi * F)
Component extracellular_calcium_concentration
  values: Cao = 2 millimolar
Component intracellular_calcium_concentration
  values: Cai = 5.84192e-05 millimolar, Ca_up = 3.70806 millimolar, Ca_rel = 0.177742 millimolar, Ca_up_max = 5 millimolar, K_mCa = 0.002 millimolar, p = 0.176208, tau_up = 0.005 second, tau_rep = 0.2 second, tau_rel = 0.01 second, rCa = 2
  i_up = 2 * 1 * Vi * F / (1 * tau_up * Ca_up_max) * Cai * (Ca_up_max - Ca_up)
  i_tr = 2 * 1 * V_rel * F / (1 * tau_rep) * p * (Ca_up - Ca_rel)
  E0_p = V + 34 - (-30)
  alpha_p = 0.625 * E0_p / (exp(E0_p / 4) - 1)
  beta_p = 5 / (1 + exp((-1) * E0_p / 4))
  i_rel = 2 * 1 * V_rel * F / (1 * tau_rel) * Ca_rel * Cai^rCa / (Cai^rCa + K_mCa^rCa)
  d(p)/dtime = alpha_p * (1 - p) - beta_p * p
  d(Ca_up)/dtime = 1 * (i_up - i_tr) / (2 * 1 * V_up * F)
  V_up = Vi * 0.05
  d(Ca_rel)/dtime = 1 * (i_tr - i_rel) / (2 * 1 * V_rel * F)
  V_rel = Vi * 0.02
  d(Cai)/dtime = (-1) * (i_siCa + i_Ca_b - 2 * i_NaCa / (n_NaCa - 2) - i_rel + i_up) / (2 * 1 * Vi * F)
Component extracellular_potassium_concentration
  values: Kc = 3 millimolar
Component intracellular_potassium_concentration
  values: Ki = 139.86 millimolar
  i_mK = i_K1 + i_K + i_fK + i_siK - 2 * i_p
  d(Ki)/dtime = (-1) * i_mK / (1 * Vi * F)

This is Model Status (CellML model, repository ModelEngineering/ExplorerSB).



This model has been curated by Penny Noble of Oxford University and is known to run in PCEnv and COR and reproduce the results published in the paper it is based on. Some dimensional correction (of radius and length) has been carried out by Ivan Cenci and Stefano Severi of Bologna University. However some of the curation changes made to the previous version of this CellML model have had to be disregarded as they were made in comparison to the Noble 1984 paper, while this current version has been based on the original Oxsoft code. It should also be noted that the slight discrepancies between the CellML model simulation output and the figures in the paper maybe be due to different parameter values being used for the ion concentrations.
The updated curation comment document detailing all these changes is available for download.
model diagram Schematic diagram of the Noble et al 1989 model.
This model was based on the article: "Ionic Mechanisms in Normal and Abnormal Cardiac Pacemaker Activity" which can be found in the book "Neuronal and Cellular Oscillators", pp. 59-85, edited by Jon W. Jacklet. This book is part of the "Cellular Clocks" series, published by Marcel Dekker Inc.